EC 2.7.11.22: cyclin-dependent kinase (BRENDA) (part 4 of 23)

Natural substrates and products (continued):
- plant-specific cyclin-dependent kinase CDKB1,1 and transcription factor E2Fa-DPa control the balance of mitotically dividing and endoreduplicating cells in Arabidopsis thaliana, CDKB1,1 is required to inhibit the endocycle and promote the ectopic cell divisions triggered by E2Fa-DPa, regulation model; Arabidopsis thaliana [Boudolf 2004]
- potential function in sensory cells; Mus musculus [Bladt 1993]
- proper regulation of p58 protein kinase is essential for normal cell cycle progression in these cells; Homo sapiens [Bunnell 1990]
- regulation mechanisms, overview; eukaryota [Hunter 1995]
- the CDK2-cyclin E complex is a inducer of S-phase entry and key factor for the initiation of centrosome duplication, that CDK4/6-cyclin D are the proteins that compensates for the loss of CDK2 in the initiation of centrosome duplication; Mus musculus [Fukasawa 2008]
- the CDKs PHOA is involved in modulation of differentiation in response to environmental conditions, including limited phosphorous, but does not play an essential role in regulation of phosphorous aquisition; Aspergillus nidulans [Dou 2003]
- the CDKs are involved in regulation of cell cycle and neuronal differentiation; Homo sapiens [Hisanaga 2003]
- the CDKs are involved in regulation of cell cycle and neuronal differentiation, cleavage of p35 to p25 occurs in neurons undergoing induced cell death and in brains exposed to ischaemia; Mus musculus, Rattus norvegicus [Hisanaga 2003]
- the CDKs play a central role in cell cycle control, apoptosis, transcription, and neuronal functions; Homo sapiens [Lu 2005]
- the cdc2 protein kinase plays a role in transcriptional regulation; Mus musculus [Cisek 1989]
- the enzyme interacts with kinesin-like proteins KCA1 and KCA2 and is required for their activity and protein folding, and is influenced by the phosphorylation status of KCA1 and KCA2, the interaction plays a role in the cell cycle and cell division, overview; Arabidopsis thaliana [Vanstraelen 2004]
- the enzyme is a component of maturation-promoting factor; Rana dybowskii [Bandyopadhyay 2000]
- the enzyme is required during both G1 and G2 phases of the cell division cycle; Schizosaccharomyces pombe [Brizuela 1987]
- the gene coding for the enzyme is a candidate for the following disorders: Nance-Horan syndrome, oral-facial-digital syndrome type 1, and nonsyndromic sensorineural deafness; Homo sapiens [Montini 1998]
- the phosphatidylinositol-linked dopamine receptor is involved in regulation of cdk5 enzyme activity in the brain; Rattus norvegicus [Zhen 2004]
- the polo-kinase 1, EC 2.7.11.21, also phosphorylates Wee1A at S53 and S123, casein kinase II, EC 2.7.11.1, also phosphorylates Wee1A at S121; Homo sapiens [Watanabe 2005]
- there is cross-talk between the NF-kappaB/IkappaBalpha pathway and the p16/CDK4/Rb pathway in cells with IkappaBalpha being capable to substitute for the inhibitory function of p16 on CDK4, regulation; Homo sapiens [Li 2003a]
- viral K-cyclin has a much longer half-life compared to cellular cyclins because it lacks the PEST degradation sequence, the viral K-cyclin can substitute the cellular cyclins in binding to the cellular CDKs, which is important for the virus development, chimeric K-cyclin-cdks are also translocated to the nucleus, chimeric K-cyclin/cdk6 kinase is constitutively active in BC cells, chimeric K-cyclin-cyclin D2 can act as a CDK; Homo sapiens [Van Dross 2005]
- viral infection causes dysregulation of multiple human host cell cycle-regulatory proteins, cdks are involved in viral replication, overview, cdk is required at early times for accurate processing and accumulation of the human cytomegalovirus UL122-123 and UL37 immediate-early transcripts and at later times for virus production; Homo sapiens [Sanchez 2004]
- ATP + 1-(beta-D-ribofuranosyl)-nicotinamide -> ADP + beta-nicotinamide D-ribonucleotide; Mus musculus [Oi 2017]
- ATP + [elongation factor 2]; comment, then products: the enzyme phosphorylates Ser595. Ser595 phosphorylation varies during the cell cycle and is required for efficient Thr56 phosphorylation (by elongation factor 2 kinase) in vivo ADP + [elongation factor 2]phosphate; Homo sapiens [Hizli 2013]
- ATP + [tau protein] -> ADP + [O-phospho-tau protein] (substrate of CDK5 in the central nervous system, see also EC 2.7.11.26, tau hyperphosphorylation is involved in neurodegeneration and Alzheimer's disease, tau protein phosphorylation by CDK5 is involved in apoptosis in cortical cells); Mus musculus [Shelton 2004]
- ATP + [tau-protein] -> ADP + O-phospho -[tau-protein] (cdk5 substrate in brain, cdk5 associated with p39, tau is a microtubule-associated and developmentally regulated protein involved in axonal development in neurons, tau phosphorylation by cyclin-dependent kinase 5/p39 during brain development reduces its affinity for microtubules, reaction of EC 2.7.11.26); Mus musculus [Takahashi 2003]
- ATP + [tau-protein] -> ADP + O-phospho-[tau-protein]; Homo sapiens [Lambourne 2005]
- ATP + [tau-protein] -> ADP + O-phospho-[tau-protein] (activity in organisms with mutated APP and tau, not in wild-type, overview); Mus musculus [Lambourne 2005]
- ATP + [tau-protein] -> ADP + O-phospho-[tau-protein] (cdk5 associated with p25, cdk5 substrate in brain); Homo sapiens [Hamdane 2003]
- ATP + [tau-protein] -> ADP + O-phospho-[tau-protein] (hyperphosphorylation of tau by CDK5 is involved in apoptosis and neurodegeneration in Alzheimer's disease, overview); Mus musculus [Shelton 2004]
- ATP + [tau-protein] -> ADP + O-phospho-[tau-protein] (tau is microtubule-associated, phopshorylation at T231 by CDK5 causes its release into the cytoplasm); Rattus norvegicus [Darios 2005]
- ATP + a protein -> ADP + a phosphoprotein; eukaryota, Mammalia, Homo sapiens, Saccharomyces cerevisiae [MacKintosh 1994, Hunter 1995, Kemp 1994, Johnson 1996, Adams Joseph 2003, Adams 2001, Zhu 2000]
- ATP + a protein -> ADP + phosphorylated protein; Homo sapiens, Trypanosoma brucei, Trypanosoma brucei Lister 427 [Albert 2014, Vymetalova 2016, Monnerat 2013]
- ATP + axonal cytoskeleton protein -> ADP + phosphorylated axonal cytoskeleton protein (regulated by integrin alpha1beta1); Homo sapiens [Kesavapany 2004]
- ATP + bloom syndrome helicase -> ADP + phosphorylated bloom syndrome helicase; Homo sapiens [Bayart 2006]
- ATP + BRCA2 -> ADP + phosphorylated BRCA2 (phosphorylates at Ser3291, phosphorylation reaches maximal levels in G2/M); Homo sapiens [Enders 2006]
- ATP + c-Jun N-terminal kinase 3 -> ADP + phosphorylated c-Jun N-terminal kinase 3 (i.e. JNK3, phosphorylation inhibits JNK3 and leads to reduced phosphorylation of c-jun and to reduced apoptosis); Mus musculus, Homo sapiens, Rattus norvegicus, Sus scrofa, Canis lupus familiaris, Doryteuthis pealeii [Kesavapany 2004]
- ATP + Cdc20 -> ADP + phosphorylated Cdc20 (Cdk phosphorylation affects interaction of Cdc20 with Mad2 and the anaphase-promoting complex-cyclosome in HeLa cells); Homo sapiens [D'Angiolella 2003]
- ATP + Cdc20 -> ADP + phosphorylated Cdc20 (substrate of Cdk1, rather than of Cdk2); Xenopus laevis [D'Angiolella 2003]
- ATP + CDK1 -> ADP + phosphorylated CDK1 (CDK7 phosphorylates the activation segment or T-loop of CDK1); Homo sapiens [Leitch 2009]
- ATP + Cdk1 -> ADP + phosphorylated Cdk2 (Cdk7); Homo sapiens [Larochelle 2007]
- ATP + cdk2 -> ADP + phosphorylated cdk2 (CDK7 phosphorylates the activation segment or T-loop of CDK2); Homo sapiens [Leitch 2009]
- ATP + CDK9 -> ADP + phosphorylated CDK9; Homo sapiens [Mbonye 2018]
- ATP + Cprk -> ADP + phosphorylated Cprk (i.e. Cdk5/p35-regulated kinase); Homo sapiens [Kesavapany 2004]
- ATP + cyclin-dependent kinase -> ADP + phosphorylated cyclin-dependent kinase; Saccharomyces cerevisiae [Kaldis 1996]
- ATP + Dab1 protein -> ADP + Dab1 phosphoprotein; Homo sapiens [Hisanaga 2010]
- ATP + dephosphin -> ADP + phosphorylated dephosphin (Cdk5 regulates endocytosis involving dephosphin activity, overview); Homo sapiens [Kesavapany 2004]
- ATP + dopamine -> ADP + phosphorylated dopamine (phosphorylation by cdk5); Rattus norvegicus [Zhen 2004]
- ATP + dopamine and cAMP-regulated phosphoprotein -> ADP + phosphorylated dopamine and cAMP-regulated phosphoprotein (i.e. DARPP-32, phosphorylation by cdk5 at Thr75 and Thr34); Rattus norvegicus [Zhen 2004]
- ATP + early mitotic inhibitor 1 protein -> ADP + early mitotic inhibitor 1 phosphoprotein (i.e. Emi1, is phosphorylated by CDKs in mitotic but not S-phase cell extracts); Homo sapiens [Moshe 2011]
- ATP + ErbB2 -> ADP + phosphorylated ErbB2 (phosphorylation of the neuregulin receptor by Cdk5 is involved in regulation of neuregulin); Mus musculus, Homo sapiens [Kesavapany 2004]
- ATP + ErbB3 -> ADP + phosphorylated ErbB3 (phosphorylation of the neuregulin receptor by Cdk5 is involved in regulation of neuregulin); Mus musculus, Homo sapiens [Kesavapany 2004]
- ATP + eukaryotic elongation factor 2; comment, then products: phosphorylation on Ser595 by Cdk2 ADP + phosphorylated eukaryotic elongation factor 2; Homo sapiens [Hizli 2013]
- ATP + Fkh2p -> ADP + phosphorylated Fkh2p (phosphorylation of forkhead transcription factor Fkh2p is part of regulation of cell cycle-specific gene expression, e.g. of the CLB2 cluster, Fkh2p phosphorylation by Cdc28p is regulated by complex formation with Mcm1p and Ndd1p, and phosphorylation, overview); Saccharomyces cerevisiae [Pic-Taylor 2004]
- ATP + Gcn4 protein -> ADP + phosphorylated Gcn4 protein; Saccharomyces cerevisiae [Zheng 2013]
- ATP + Glc8 protein -> ADP + phosphorylated Glc8 protein; Saccharomyces cerevisiae [Zheng 2013]
- ATP + Gsy2 protein -> ADP + phosphorylated Gsy2 protein; Saccharomyces cerevisiae [Zheng 2013]
- ATP + histone H1 -> ADP + phosphorylated histone H1 (substrate of Cdk-A/cyclin D2); Zea mays [Gutierrez 2005]
- ATP + histone H1 -> ADP + phosphorylated steroid histone H1; Homo sapiens [Moore 2007]
- ATP + MAP1B -> ADP + phosphorylated MAP1B (reaction in growth cones is important for stability of microtubules); Gallus gallus [Hahn 2005]
- ATP + MEK1 -> ADP + phosphorylated MEK1 (Cdk5 regulates the ERK1/2 pathway through phosphorylation of MEK1, overview); Mus musculus, Homo sapiens, Rattus norvegicus, Sus scrofa, Canis lupus familiaris, Doryteuthis pealeii [Kesavapany 2004]
- ATP + MEP50 protein -> ADP + MEP50 phosphoprotein (a PRMT5 co-regulatory factor); Mus musculus, Homo sapiens [Aggarwal 2010]
- ATP + Munc-18 -> ADP + phosphorylated Munc-18 (involved in regulation of exocytosis involving SNARE proteins, Munc-18 is required for mediating secretory responsesoverview); Homo sapiens [Kesavapany 2004]
- ATP + neuregulin receptor ErbB2 -> ADP + phosphorylated neuregulin receptor ErbB2 (phosphorylation at Ser1176 by Cdk5); Mus musculus [Li 2003b]
- ATP + neuregulin receptor ErbB3 -> ADP + phosphorylated neuregulin receptor ErbB3 (phosphorylation at Thr871 and Ser1120 by Cdk5); Rattus norvegicus [Li 2003b]
- ATP + neuregulin receptor ErbB3 -> ADP + phosphorylated neuregulin receptor ErbB3 (phosphorylation at Thr871 and Ser1120 in the consensus sequence RSRSPR by Cdk5, Cdk5 associates with Erb3 in vivo); Mus musculus [Li 2003b]
- ATP + NF-H -> ADP + phosphorylated NF-H (neurofilament protein that correlates neurit outgrowth, phosphorylation at the KSP repeats, regulated by the myelin-associate glycoprotein); Mus musculus, Homo sapiens, Sus scrofa [Kesavapany 2004]
- ATP + NF-H -> ADP + phosphorylated NF-H (neurofilament protein, phosphorylation at the KSP repeats, regulated by the myelin-associate glycoprotein); Rattus norvegicus, Canis lupus familiaris, Doryteuthis pealeii [Kesavapany 2004]
- ATP + NF-M -> ADP + phosphorylated NF-M (neurofilament protein, phosphorylation at the KSP repeats, regulated by the myelin-associate glycoprotein); Mus musculus, Homo sapiens, Rattus norvegicus, Sus scrofa, Canis lupus familiaris, Doryteuthis pealeii [Kesavapany 2004]
- ATP + NR1 receptor -> ADP + phosphorylated NR1 receptor (involved in synaptic transmission, overview); Homo sapiens [Kesavapany 2004]
- ATP + NR2 receptor -> ADP + phosphorylated NR2 receptor (involved in synaptic transmission, phosphorylation of Ser1232 on the A subunit upregulates NMCAR activity, overview); Homo sapiens [Kesavapany 2004]
- ATP + p35 protein -> ADP + p35 phosphoprotein (a nuclear transcription factor, Cdk5-p25 phosphorylates p53 on Ser15, Ser33, and Ser44); Homo sapiens [Hisanaga 2010]
- ATP + parkin -> ADP + phosphorylated parkin (Ser-131 located at the linker region of parkin is the major Cdk5 phosphorylation site, phosphorylation by Cdk5 decreases the auto-ubiquitylation of parkin, parkin S131A mutant has 40% lower phosphorylation levels in vivo than wild-type parkin); Homo sapiens [Avraham 2007]
- ATP + Pho4 protein -> ADP + phosphorylated Pho4 protein; Saccharomyces cerevisiae [Zheng 2013]
- ATP + pocket protein p107 -> ADP + phosphorylated pocket protein 107 (hyperphosphorylation by CDK/cyclin contributes to the transactivation of genes with functional E2F-binding sites, including growth and cell-cycle regulators, i.e. c-myc, Rb protein, cdc2, cyclin E, and cyclin A, and genes encoding proteins required for nucleotide and DNA biosynthesis); Mus musculus, Homo sapiens, Rattus norvegicus [Andres 2004]
- ATP + pocket protein p130 -> ADP + phosphorylated pocket protein 130 (hyperphosphorylation by CDK/cyclin contributes to the transactivation of genes with functional E2F-binding sites, including growth and cell-cycle regulators, i.e. c-myc, Rb protein, cdc2, cyclin E, and cyclin A, and genes encoding proteins required for nucleotide and DNA biosynthesis); Mus musculus, Homo sapiens, Rattus norvegicus [Andres 2004]
- ATP + polymerase II C-terminal domain -> ADP + phosphorylated polymerase II C-terminal domain; Homo sapiens [Liang 2015]
- ATP + progesterone receptor -> ADP + phosphorylated progesterone receptor (cyclin A2/Cdk2 phosphorylates progesterone receptor in vivo at Ser20 and Ser676, Ser162, Ser190 and Ser400); Homo sapiens [Moore 2007]
- ATP + progesterone receptor -> ADP + phosphorylated progesterone receptor (cyclin-dependent kinase activity is required for progesterone receptor PR function, the phosphorylation of the receptor protein has little effect, but cyclin A/Cdk2 acts as a progesterone receptor coactivator via stimulation of PR transcription, Cdk2-cyclin A is PR-dependently recruited to the PR promoter binding to cyclin A, mechanism involving SCR-1 and regulation, overview); Homo sapiens [Narayanan 2005]
- ATP + protein -> ADP + phosphoprotein (NIMA is a cell cycle regulated protein kinase required, in addition to p34cdc2/cyclin B, for initiation of mitosis. NIMA accumulates when cells are arrested in G2 and is degraded as cells traverse mitosis. NIMA degradation during mitosis is required for correct mitotic progression in Aspergillus nidulans); Aspergillus nidulans [Pu 1995a]
- ATP + Rad9 protein -> ADP + Rad9 phosphoprotein (a DNA damage response mediator); Saccharomyces cerevisiae [Abreu 2013]
- ATP + retinoblastoma protein -> ADP + phosphorylated retinoblastoma protein (i.e. Rb protein); Homo sapiens, Rattus norvegicus [Li 2003a, Van Dross 2005, Rideout 2003]
- ATP + retinoblastoma protein -> ADP + phosphorylated retinoblastoma protein (i.e. Rb protein, hyperphosphorylation by CDK/cyclin contributes to the transactivation of genes with functional E2F-binding sites, including growth and cell-cycle regulators, i.e. c-myc, Rb protein, cdc2, cyclin E, and cyclin A, and genes encoding proteins required for nucleotide and DNA biosynthesis); Mus musculus, Homo sapiens, Rattus norvegicus [Andres 2004]
- ATP + retinoblastoma protein -> ADP + phosphorylated retinoblastoma protein (phosphorylation by CDK4/cyclin D at one site, or by CDK2/cyclin E or A at multiple sites in the cell cycle G1 phase); Homo sapiens [Vax 2003]
- ATP + retinoblastoma protein -> ADP + retinoblastoma phosphoprotein (a tumor suppressor protein); Homo sapiens [Hisanaga 2010]
- ATP + retinoblastoma-related protein -> ADP + phosphorylated retinoblastoma-related protein (i.e. RBR, substrate of Cdk-A/cyclin D2); Zea mays [Gutierrez 2005]
- ATP + Rga2 protein -> ADP + phosphorylated Rga2 protein; Saccharomyces cerevisiae [Zheng 2013]
- ATP + Rim 15 protein -> ADP + phosphorylated Rim15 protein; Saccharomyces cerevisiae [Zheng 2013]
- ATP + RNA polymerase II -> ADP + phosphorylated RNA polymerase II (CDK7 and CDK8 phosphorylate the C-terminal domain of RNA Pol II); Homo sapiens [Leitch 2009]
- ATP + RNA polymerase II C-terminal domain -> ADP + phosphorylated RNA polymerase II C-terminal domain (phosphorylation by Cdk7 and Cdk9, phosphorylation at serine residues 2 and 5); Homo sapiens [Leitch 2012]
- ATP + RNA polymerase II C-terminal domain protein -> ADP + RNA polymerase II C-terminal domain phosphoprotein; Homo sapiens [Wang 2012]
- ATP + Rvs167 protein -> ADP + phosphorylated Rvs167 protein; Saccharomyces cerevisiae [Zheng 2013]
- ATP + SCR-1 -> ADP + phosphorylated SCR-1 (Cdk2-cyclin A, phosphorylation at Lys5 regulates SCR-1 interaction with the progesterone receptor); Homo sapiens [Narayanan 2005]
- ATP + Sic1 protein -> ADP + phosphorylated Sic1 protein; Saccharomyces cerevisiae [Zheng 2013]
- ATP + STAT3 -> ADP + phosphorylated STAT3 (specific phosphorylation at Ser727 by CDK5-p35, CDK5 is involved in regulation of the signal transducer and transcription activator STAT3 in brain and muscle); Mus musculus [Fu 2004]
- ATP + STAT3 -> ADP + phosphorylated STAT3 (substrate of CDK5); Homo sapiens [Leitch 2009]
- ATP + STAT3 protein -> ADP + STAT3 phosphoprotein (Cdk5 phosphorylates at Ser727); Homo sapiens [Hisanaga 2010]
- ATP + STAU2 -> ADP + phosphorylated STAU2 (STAU2 is hyperphosphorylated during mitosis and that CDK1 participates in the process. Several phosphorylated amino acids residues are localized as clusters in the C-terminal region of STAU2); Homo sapiens [Beaujois 2017]
- ATP + T-cell protein tyrosine phosphatase -> ADP + phosphorylated T-cell protein tyrosine phosphatase (phosphorylation of the two splicing varaints TC45 and TC48 at Ser304 in a cell cycle-dependent manner, optimally in mitosis, overview); Homo sapiens [Bukczynska 2004]
- ATP + tau protein -> ADP + phosphorylated tau protein (Cdk5 phosphorylates at S202, S235, and S404, phosphorylation at S235 primes it for phosphorylation of T231 by GSK3beta, phosphorylating tau protein at S404 primes tau protein for a sequential phosphorylation of S400 and S396 by GSK3beta); Homo sapiens [Li 2006]
- ATP + tau protein -> ADP + phosphorylated tau protein (cdk5 substrate in brain, Cdk5-p25 or Cdk5-p35); Mus musculus, Rattus norvegicus [Hisanaga 2003]
- ATP + tau protein -> ADP + phosphorylated tau protein (hyperactivated Cdk5-p25); Mus musculus, Homo sapiens [Kesavapany 2004]
- ATP + Tau protein -> ADP + Tau phosphoprotein (Cdk5-p25 has a stronger Tau-phosphorylating activity than Cdk5-p35 in neurons); Homo sapiens [Hisanaga 2010]
- ATP + Varicella-Zoster virus IE63 protein -> ADP + phosphorylated Varicella-Zoster virus IE63 protein (phosphorylation at Ser224 by CDK1 in vivo is required for correct localization of the virus protein, e.g. in the host cytoplasm during latency, S224A mutation leads to inhibition of phosphorylation and exclusive localization of IE63 protein in the nucleus); Chlorocebus aethiops [Habran 2005]
- ATP + VGCC -> ADP + phosphorylated NR1 receptor (a voltage-dependent calcium channel, phosphorylation within the intracellular loop of the channel inhibiting interaction with SNARE proteins, SNAP-25, and synaptotagmin I required for neurotransmitter release, overview); Homo sapiens [Kesavapany 2004]
- ATP + Wee1A -> ADP + phosphorylated Wee1A (phosphorylation at S123, S53, and S121 promotes binding of Wee1A by beta-TrCP, the beta-transducin repeat-containing protein, which is the substrate recognition component of the ubiquitin ligase, leading to proteasomal degradation of Wee1A, overview); Homo sapiens [Watanabe 2005]
- ATP + Whi5 G1 protein -> ADP + phosphorylated Whi5 G1 protein; Saccharomyces cerevisiae [Zheng 2013]

References:
[MacKintosh 1994] MacKintosh, C.; MacKintosh, R.W. Inhibitors of protein kinases and phosphatases (1994), Trends Biochem. Sci., 19, 444-448.
[Hunter 1995] Hunter, T. Protein kinases and phosphatases: the yin and yang of protein phosphorylation and signaling (1995), Cell, 80, 225-236.
[Kemp 1994] Kemp, B.E.; Parker, M.W.; Hu, S.; Tiganis, T.; House, C. Substrate and pseudosubstrate interactions with protein kinases: determinants of specificity (1994), Trends Biochem. Sci., 19, 440-444.
[Johnson 1996] Johnson, L.N.; Noble, M.E.M.; Owen, D.J. Active and inactive protein kinases: structural basis for regulation (1996), Cell, 85, 149-158.
[Adams Joseph 2003] Adams Joseph, A. Activation loop phosphorylation and catalysis in protein kinases: is there functional evidence for the autoinhibitor model? (2003), Biochemistry, 42, 601-607.
[Adams 2001] Adams, J.A. Kinetic and catalytic mechanisms of protein kinases (2001), Chem. Rev., 101, 2271-2290.
[Montini 1998] Montini, E.; Andolfi, G.; Caruso, A.; Buchner, G.; Walpole, S.M.; Mariani, M.; Consalez, G.; Trump, D.; Ballabio, A.; Franco, B. Identification and characterization of a novel serine-threonine kinase gene from the Xp22 region (1998), Genomics, 51, 427-433.
[Brizuela 1987] Brizuela, L.; Draetta, G.; Beach, D. p13suc1 acts in the fission yeast cell division cycle as a component of the p34cdc2 protein kinase (1987), EMBO J., 6, 3507-3514.
[Cisek 1989] Cisek, L.J.; Corden, J.L. Phosphorylation of RNA polymerase by the murine homologue of the cell-cycle control protein cdc2 (1989), Nature, 339, 679-684.
[Bunnell 1990] Bunnell, B.A.; Heath, L.S.; Adams, D.E.; Lahti, J.M.; Kidd, V.J. Increased expression of a 58-kDa protein kinase leads to changes in the CHO cell cycle (1990), Proc. Natl. Acad. Sci. USA, 87, 7467-7471.
[Bladt 1993] Bladt, F.; Birchmeier, C. Characterization and expression analysis of the murine rck gene: a protein kinase with a potential function in sensory cells (1993), Differentiation, 53, 115-122.
[Bandyopadhyay 2000] Bandyopadhyay, J.; Bandyopadhyay, A.; Choi, H.S.; Kwon, H.B.; Kang, H.M. Cloning and characterization of cDNA encoding cdc2 kinase, a component of maturation-promoting factor, in Rana dybowskii (2000), Gen. Comp. Endocrinol., 117, 313-322.
[Kaldis 1996] Kaldis, P.; Sutton, A.; Solomon, M.J. The Cdk-activating kinase (CAK) from budding yeast (1996), Cell, 86, 553-564.
[Pu 1995a] Pu, R.T.; Osmani, S.A. Mitotic destruction of the cell cycle regulated NIMA protein kinase of Aspergillus nidulans is required for mitotic exit (1995), EMBO J., 14, 995-1003.
[Takahashi 2003] Takahashi, S.; Saito, T.; Hisanaga, S.; Pant, H.C.; Kulkarni, A.B. Tau phosphorylation by cyclin-dependent kinase 5/p39 during brain development reduces its affinity for microtubules (2003), J. Biol. Chem., 278, 10506-10515.
[Hamdane 2003] Hamdane, M.; Sambo, A.V.; Delobel, P.; Begard, S.; Violleau, A.; Delacourte, A.; Bertrand, P.; Benavides, J.; Buee, L. Mitotic-like tau phosphorylation by p25-Cdk5 kinase complex (2003), J. Biol. Chem., 278, 34026-34034.
[Darios 2005] Darios, F.; Muriel, M.P.; Khondiker, M.E.; Brice, A.; Ruberg, M. Neurotoxic calcium transfer from endoplasmic reticulum to mitochondria is regulated by cyclin-dependent kinase 5-dependent phosphorylation of tau (2005), J. Neurosci., 25, 4159-4168.
[Shelton 2004] Shelton, S.B.; Krishnamurthy, P.; Johnson, G.V. Effects of cyclin-dependent kinase-5 activity on apoptosis and tau phosphorylation in immortalized mouse brain cortical cells (2004), J. Neurosci. Res., 76, 110-120.
[Lambourne 2005] Lambourne, S.L.; Sellers, L.A.; Bush, T.G.; Choudhury, S.K.; Emson, P.C.; Suh, Y.H.; Wilkinson, L.S. Increased tau phosphorylation on mitogen-activated protein kinase consensus sites and cognitive decline in transgenic models for Alzheimer's disease and FTDP-17: evidence for distinct molecular processes underlying tau abnormalities (2005), Mol. Cell. Biol., 25, 278-293.
[Zhu 2000] Zhu, H.; Klemic, J.F.; Chang, S.; Bertone, P.; Casamayor, A.; Klemic, K.G.; Smith, D.; Gerstein, M.; Reed, M.A.; Snyder, M. Analysis of yeast protein kinases using protein chips (2000), Nat. Genet., 26, 283-289.
[Bukczynska 2004] Bukczynska, P.; Klingler-Hoffmann, M.; Mitchelhill, K.I.; Lam, M.H.C.; Ciccomancini, M.; Tonks, N.K.; Sarcevic, B.; Kemp, B.E.; Tiganis, T. The T-cell protein tyrosine phosphatase is phosphorylated on Ser-304 by cyclin-dependent protein kinases in mitosis (2004), Biochem. J., 380, 939-949.
[Li 2003a] Li, J.; Joo, S.H.; Tsai, M.D. An NF-kappaB-specific inhibitor, IkappaBalpha, binds to and inhibits cyclin-dependent kinase 4 (2003), Biochemistry, 42, 13476-13483.
[Kesavapany 2004] Kesavapany, S.; Li, B.S.; Amin, N.; Zheng, Y.L.; Grant, P.; Pant, H.C. Neuronal cyclin-dependent kinase 5: role in nervous system function and its specific inhibition by the Cdk5 inhibitory peptide (2004), Biochim. Biophys. Acta, 1697, 143-153.
[Andres 2004] Andres, V. Control of vascular cell proliferation and migration by cyclin-dependent kinase signalling: new perspectives and therapeutic potential (2004), Cardiovasc. Res., 63, 11-21.
[D'Angiolella 2003] D'Angiolella, V.; Mari, C.; Nocera, D.; Rametti, L.; Grieco, D. The spindle checkpoint requires cyclin-dependent kinase activity (2003), Genes Dev., 17, 2520-2525.
[Dou 2003] Dou, X.; Wu, D.; An, W.; Davies, J.; Hashmi, S.B.; Ukil, L.; Osmani, S.A. The PHOA and PHOB cyclin-dependent kinases perform an essential function in Aspergillus nidulans (2003), Genetics, 165, 1105-1115.
[Li 2003b] Li, B.S.; Ma, W.; Jaffe, H.; Zheng, Y.; Takahashi, S.; Zhang, L.; Kulkarni, A.B.; Pant, H.C. Cyclin-dependent kinase-5 is involved in neuregulin-dependent activation of phosphatidylinositol 3-kinase and Akt activity mediating neuronal survival (2003), J. Biol. Chem., 278, 35702-35709.
[Habran 2005] Habran, L.; Bontems, S.; Di Valentin, E.; Sadzot-Delvaux, C.; Piette, J. Varicella-Zoster Virus IE63 Protein Phosphorylation by Roscovitine-sensitive Cyclin-dependent Kinases Modulates Its Cellular Localization and Activity (2005), J. Biol. Chem., 280, 29135-29143.
[Vax 2003] Vax, V.V.; Bibi, R.; Diaz-Cano, S.; Gueorguiev, M.; Kola, B.; Borboli, N.; Bressac-de Paillerets, B.; Walker, G.J.; Dedov, II; Grossman, A.B.; Korbonits, M. Activating point mutations in cyclin-dependent kinase 4 are not seen in sporadic pituitary adenomas, insulinomas or Leydig cell tumours (2003), J. Endocrinol., 178, 301-310.
[Lu 2005] Lu, H.; Chang, D.J.; Baratte, B.; Meijer, L.; Schulze-Gahmen, U. Crystal structure of a human cyclin-dependent kinase 6 complex with a flavonol inhibitor, fisetin (2005), J. Med. Chem., 48, 737-743.
[Van Dross 2005] Van Dross, R.; Yao, S.; Asad, S.; Westlake, G.; Mays, D.J.; Barquero, L.; Duell, S.; Pietenpol, J.A.; Browning, P.J. Constitutively active K-cyclin/cdk6 kinase in Kaposi sarcoma-associated herpesvirus-infected cells (2005), J. Natl. Cancer Inst., 97, 656-666.
[Rideout 2003] Rideout, H.J.; Wang, Q.; Park, D.S.; Stefanis, L. Cyclin-dependent kinase activity is required for apoptotic death but not inclusion formation in cortical neurons after proteasomal inhibition (2003), J. Neurosci., 23, 1237-1245.
[Sanchez 2004] Sanchez, V.; McElroy, A.K.; Yen, J.; Tamrakar, S.; Clark, C.L.; Schwartz, R.A.; Spector, D.H. Cyclin-dependent kinase activity is required at early times for accurate processing and accumulation of the human cytomegalovirus UL122-123 and UL37 immediate-early transcripts and at later times for virus production (2004), J. Virol., 78, 11219-11232.
[Pic-Taylor 2004] Pic-Taylor, A.; Darieva, Z.; Morgan, B.A.; Sharrocks, A.D. Regulation of cell cycle-specific gene expression through cyclin-dependent kinase-mediated phosphorylation of the forkhead transcription factor Fkh2p (2004), Mol. Cell. Biol., 24, 10036-10046.
[Narayanan 2005] Narayanan, R.; Adigun, A.A.; Edwards, D.P.; Weigel, N.L. Cyclin-dependent kinase activity is required for progesterone receptor function: novel role for cyclin A/Cdk2 as a progesterone receptor coactivator (2005), Mol. Cell. Biol., 25, 264-277.
[Zhen 2004] Zhen, X.; Goswami, S.; Abdali, S.A.; Gil, M.; Bakshi, K.; Friedman, E. Regulation of cyclin-dependent kinase 5 and calcium/calmodulin-dependent protein kinase II by phosphatidylinositol-linked dopamine receptor in rat brain (2004), Mol. Pharmacol., 66, 1500-1507.
[Hahn 2005] Hahn, C.M.; Kleinholz, H.; Koester, M.P.; Grieser, S.; Thelen, K.; Pollerberg, G.E. Role of cyclin-dependent kinase 5 and its activator P35 in local axon and growth cone stabilization (2005), Neuroscience, 134, 449-465.
[Hisanaga 2003] Hisanaga, S.; Saito, T. The regulation of cyclin-dependent kinase 5 activity through the metabolism of p35 or p39 Cdk5 activator (2003), Neurosignals, 12, 221-229.
[Boudolf 2004] Boudolf, V.; Vlieghe, K.; Beemster, G.T.; Magyar, Z.; Torres Acosta, J.A.; Maes, S.; Van Der Schueren, E.; Inze, D.; De Veylder, L. The plant-specific cyclin-dependent kinase CDKB1;1 and transcription factor E2Fa-DPa control the balance of mitotically dividing and endoreduplicating cells in Arabidopsis (2004), Plant Cell, 16, 2683-2692.
[Gutierrez 2005] Gutierrez, R.; Quiroz-Figueroa, F.; Vazquez-Ramos, J.M. Maize cyclin D2 expression, associated kinase activity, and effect of phytohormones during germination (2005), Plant Cell Physiol., 46, 166-173.
[Vanstraelen 2004] Vanstraelen, M.; Torres Acosta, J.A.; De Veylder, L.; Inze, D.; Geelen, D. A plant-specific subclass of C-terminal kinesins contains a conserved a-type cyclin-dependent kinase site implicated in folding and dimerization (2004), Plant Physiol., 135, 1417-1429.
[Fu 2004] Fu, A.K.; Fu, W.Y.; Ng, A.K.; Chien, W.W.; Ng, Y.P.; Wang, J.H.; Ip, N.Y. Cyclin-dependent kinase 5 phosphorylates signal transducer and activator of transcription 3 and regulates its transcriptional activity (2004), Proc. Natl. Acad. Sci. USA, 101, 6728-6733.
[Watanabe 2005] Watanabe, N.; Arai, H.; Iwasaki, J.i.; Shiina, M.; Ogata, K.; Hunter, T.; Osada, H. Cyclin-dependent kinase (CDK) phosphorylation destabilizes somatic wee1 via multiple pathways (2005), Proc. Natl. Acad. Sci. USA, 102, 11663-11668.
[Li 2006] Li, T.; Hawkes, C.; Qureshi, H.Y.; Kar, S.; Paudel, H.K. Cyclin-dependent protein kinase 5 primes microtubule-associated protein tau site-specifically for glycogen synthase kinase 3beta (2006), Biochemistry, 45, 3134-3145.
[Bayart 2006] Bayart, E.; Dutertre, S.; Jaulin, C.; Guo, R.B.; Xi, X.G.; Amor-Gueret, M. The Bloom syndrome helicase is a substrate of the mitotic Cdc2 kinase (2006), Cell Cycle, 5, 1681-1686.
[Enders 2006] Enders, G.H.; Maude, S.L. Traffic safety for the cell: influence of cyclin-dependent kinase activity on genomic stability (2006), Gene, 371, 1-6.
[Avraham 2007] Avraham, E.; Rott, R.; Liani, E.; Szargel, R.; Engelender, S. Phosphorylation of Parkin by the cyclin-dependent kinase 5 at the linker region modulates its ubiquitin-ligase activity and aggregation (2007), J. Biol. Chem., 282, 12842-12850.
[Larochelle 2007] Larochelle, S.; Merrick, K.A.; Terret, M.E.; Wohlbold, L.; Barboza, N.M.; Zhang, C.; Shokat, K.M.; Jallepalli, P.V.; Fisher, R.P. Requirements for Cdk7 in the assembly of Cdk1/cyclin B and activation of Cdk2 revealed by chemical genetics in human cells (2007), Mol. Cell, 25, 839-850.
[Moore 2007] Moore, N.L.; Narayanan, R.; Weigel, N.L. Cyclin dependent kinase 2 and the regulation of human progesterone receptor activity (2007), Steroids, 72, 202-209.
[Fukasawa 2008] Fukasawa, K. P53, cyclin-dependent kinase and abnormal amplification of centrosomes (2008), Biochim. Biophys. Acta, 1786, 15-23.
[Leitch 2009] Leitch, A.E.; Haslett, C.; Rossi, A.G. Cyclin-dependent kinase inhibitor drugs as potential novel anti-inflammatory and pro-resolution agents (2009), Br. J. Pharmacol., 158, 1004-1016.
[Aggarwal 2010] Aggarwal, P.; Vaites, L.P.; Kim, J.K.; Mellert, H.; Gurung, B.; Nakagawa, H.; Herlyn, M.; Hua, X.; Rustgi, A.K.; McMahon, S.B.; Diehl, J.A. Nuclear cyclin D1/CDK4 kinase regulates CUL4 expression and triggers neoplastic growth via activation of the PRMT5 methyltransferase (2010), Cancer Cell, 18, 329-340.
[Leitch 2012] Leitch, A.E.; Lucas, C.D.; Marwick, J.A.; Duffin, R.; Haslett, C.; Rossi, A.G. Cyclin-dependent kinases 7 and 9 specifically regulate neutrophil transcription and their inhibition drives apoptosis to promote resolution of inflammation (2012), Cell Death Differ., 19, 1950-1961.
[Moshe 2011] Moshe, Y.; Bar-On, O.; Ganoth, D.; Hershko, A. Regulation of the action of early mitotic inhibitor 1 on the anaphase-promoting complex/cyclosome by cyclin-dependent kinases (2011), J. Biol. Chem., 286, 16647-16657.
[Hisanaga 2010] Hisanaga, S.; Endo, R. Regulation and role of cyclin-dependent kinase activity in neuronal survival and death (2010), J. Neurochem., 115, 1309-1321.
[Hizli 2013] Hizli, A.A.; Chi, Y.; Swanger, J.; Carter, J.H.; Liao, Y.; Welcker, M.; Ryazanov, A.G.; Clurman, B.E. Phosphorylation of eukaryotic elongation factor 2 (eEF2) by cyclin A-cyclin-dependent kinase 2 regulates its inhibition by eEF2 kinase (2013), Mol. Cell. Biol., 33, 596-604.
[Abreu 2013] Abreu, C.M.; Kumar, R.; Hamilton, D.; Dawdy, A.W.; Creavin, K.; Eivers, S.; Finn, K.; Balsbaugh, J.L.; OConnor, R.; Kiely, P.A.; Shabanowitz, J.; Hunt, D.F.; Grenon, M.; Lowndes, N.F. Site-specific phosphorylation of the DNA damage response mediator rad9 by cyclin-dependent kinases regulates activation of checkpoint kinase 1 (2013), PLoS Genet., 9, e1003310.
[Wang 2012] Wang, H.; Xu, Y.; Fang, Z.; Chen, S.; Balk, S.P.; Yuan, X. Doxycycline regulated induction of AKT in murine prostate drives proliferation independently of p27 cyclin dependent kinase inhibitor downregulation (2012), PLoS ONE, 7, e41330.
[Albert 2014] Albert, T.K.; Rigault, C.; Eickhoff, J.; Baumgart, K.; Antrecht, C.; Klebl, B.; Mittler, G.; Meisterernst, M. Characterization of molecular and cellular functions of the cyclin-dependent kinase CDK9 using a novel specific inhibitor (2014), Br. J. Pharmacol., 171, 55-68.
[Vymetalova 2016] Vymetalova, L.; Havlicek, L.; Sturc, A.; Skraskova, Z.; Jorda, R.; Pospisil, T.; Strnad, M.; Krystof, V. 5-Substituted 3-isopropyl-7-[4-(2-pyridyl)benzyl]amino-1(2)H-pyrazolo[4,3-d]pyrimidines with anti-proliferative activity as potent and selective inhibitors of cyclin-dependent kinases (2016), Eur. J. Med. Chem., 110, 291-301.
[Zheng 2013] Zheng, F.; Quiocho, F.A. New structural insights into phosphorylation-free mechanism for full cyclin-dependent kinase (CDK)-cyclin activity and substrate recognition (2013), J. Biol. Chem., 288, 30682-30692.
[Liang 2015] Liang, K.; Gao, X.; Gilmore, J.M.; Florens, L.; Washburn, M.P.; Smith, E.; Shilatifard, A. Characterization of human cyclin-dependent kinase 12 (CDK12) and CDK13 complexes in C-terminal domain phosphorylation, gene transcription, and RNA processing (2015), Mol. Cell. Biol., 35, 928-938.
[Monnerat 2013] Monnerat, S.; Almeida Costa, C.I.; Forkert, A.C.; Benz, C.; Hamilton, A.; Tetley, L.; Burchmore, R.; Novo, C.; Mottram, J.C.; Hammarton, T.C. Identification and functional characterisation of CRK12:CYC9, a novel cyclin-dependent kinase (CDK)-cyclin complex in Trypanosoma brucei (2013), PLoS ONE, 8, e67327.
[Oi 2017] Oi, A.; Katayama, S.; Hatano, N.; Sugiyama, Y.; Kameshita, I.; Sueyoshi, N. Subcellular distribution of cyclin-dependent kinase-like 5 (CDKL5) is regulated through phosphorylation by dual specificity tyrosine-phosphorylation-regulated kinase 1A (DYRK1A) (2017), Biochem. Biophys. Res. Commun., 482, 239-245 .
[Beaujois 2017] Beaujois, R.; Ottoni, E.; Zhang, X.; Gagnon, C.; HSine, S.; Mollet, S.; Viranaicken, W.; DesGroseillers, L. The M-phase specific hyperphosphorylation of Staufen2 involved the cyclin-dependent kinase CDK1 (2017), BMC Cell Biol., 18, 25 .
[Mbonye 2018] Mbonye, U.; Wang, B.; Gokulrangan, G.; Shi, W.; Yang, S.; Karn, J. Cyclin-dependent kinase 7 (CDK7)-mediated phosphorylation of the CDK9 activation loop promotes P-TEFb assembly with Tat and proviral HIV reactivation (2018), J. Biol. Chem., 293, 10009-10025 .